Pathway: isopentenyl diphosphate biosynthesis via DXP pathway
Organism: Francisella tularensis subsp. mediasiatica (strain FSC147)

Class: Isoprenoid biosynthesis

Sub-pathway: isopentenyl diphosphate from 1-deoxy-D-xylulose 5-phosphate
Step 1 of 6: 1-deoxy-D-xylulose 5-phosphate reductoisomerase, gene dxr (FTM_0324), UniProt B2SFW7, EC 1.1.1.267
  1-deoxy-D-xylulose 5-phosphate + NADPH + H(+) => 2-C-methyl-D-erythritol 4-phosphate + NADP(+) [RHEA:13717]
  Cofactors: Mg(2+), Mn(2+)
  Evidence for the pathway: by sequence model
Step 3 of 6: 4-diphosphocytidyl-2-C-methyl-D-erythritol kinase, gene ispE (FTM_1592), UniProt B2SE44, EC 2.7.1.148
  4-CDP-2-C-methyl-D-erythritol + ATP = 4-CDP-2-C-methyl-D-erythritol 2-phosphate + ADP + H(+) [RHEA:18437]
  Evidence for the pathway: by sequence model
Step 4 of 6: 2-C-methyl-D-erythritol 2,4-cyclodiphosphate synthase, gene ispF (FTM_1296), UniProt B2SDD4, EC 4.6.1.12
  4-CDP-2-C-methyl-D-erythritol 2-phosphate = 2-C-methyl-D-erythritol 2,4-cyclic diphosphate + CMP [RHEA:23864]
  Cofactors: a divalent metal cation
  Evidence for the pathway: by sequence model
Step 5 of 6: 4-hydroxy-3-methylbut-2-en-1-yl diphosphate synthase (flavodoxin), gene ispG (FTM_0682), UniProt B2SG03, EC 1.17.7.3
  (2E)-4-hydroxy-3-methylbut-2-enyl diphosphate + oxidized [flavodoxin] + H2O + 2 H(+) = 2-C-methyl-D-erythritol 2,4-cyclic diphosphate + reduced [flavodoxin] [RHEA:43604]
  Cofactors: [4Fe-4S] cluster
  Evidence for the pathway: by sequence model
Step 6 of 6: 4-hydroxy-3-methylbut-2-enyl diphosphate reductase, gene ispH (FTM_0425), UniProt B2SES8, EC 1.17.7.4
  isopentenyl diphosphate + 2 oxidized [2Fe-2S]-[ferredoxin] + H2O = (2E)-4-hydroxy-3-methylbut-2-enyl diphosphate + 2 reduced [2Fe-2S]-[ferredoxin] + 2 H(+) [RHEA:24488]
  dimethylallyl diphosphate + 2 oxidized [2Fe-2S]-[ferredoxin] + H2O = (2E)-4-hydroxy-3-methylbut-2-enyl diphosphate + 2 reduced [2Fe-2S]-[ferredoxin] + 2 H(+) [RHEA:24825]
  Cofactors: [4Fe-4S] cluster
  Evidence for the pathway: by sequence model
